Tyrosyl-tRNA synthetase, cytoplasmic (gene YARS, UniProt Q29465, BMDBP01232)

Organism: Bos taurus
Type: enzyme
EC: 6.1.1.1
General function: Translation, ribosomal structure and biogenesis
Specific function: Catalyzes the attachment of tyrosine to tRNA(Tyr) in a two-step reaction: tyrosine is first activated by ATP to form Tyr-AMP and then transferred to the acceptor end of tRNA(Tyr).

Associated metabolites
L-Tyrosine

Pathways
Phenylalanine and Tyrosine Metabolism (SMP0087218); Protein Synthesis: Tyrosine (SMP0119416)